Relations of Homo sapiens PACC1 in Comparative Toxicogenomics Database, through Pathway Commons
Pathway Commons computed the links between genes from records about chemicals. Many just mean that two genes share a chemical or a treatment in the cited papers.

PACC1 has its state changed by AQP7 [PMID 11972053, 32406909]; AQP9 [PMID 11972053, 19341753, 32406909]; AS3MT [PMID 28537708, 32406909]; CTSL [PMID 23968587, 32406909]; GSTO1 [PMID 16930657, 32406909]; PNP [PMID 12928150, 19248796, 32406909]; SLCO1B1 [PMID 16479312, 32406909].
PACC1 is affected by 17beta-estradiol [PMID 31614463]; 2,2',5,5'-tetrachlorobiphenyl [PMID 36804509]; 2,3,7,8-tetrachlorodibenzodioxine [PMID 17101203]; 2-palmitoylglycerol [PMID 37199045]; FR900359 [PMID 37730182]; N(alpha)-methyl-L-tryptophan [PMID 31054353]; Resveratrol [PMID 23557933]; Zinc deficiency [PMID 22171008]; acrylamide [PMID 32763439]; all-trans-retinoic acid [PMID 23724009]; arsenite(3-) [PMID 32406909]; benzo[a]pyrene [PMID 27901495]; butanal [PMID 26079696]; coumarin [PMID 35688186]; cyclosporin A [PMID 20106945, 25562108]; dicrotophos [PMID 28302478]; diuron [PMID 35967413]; doxorubicin [PMID 29803840]; fulvestrant [PMID 31601247]; methotrexate [PMID 24449571]; nickel atom [PMID 25583101]; sulforaphane [PMID 31838189]; sunitinib [PMID 31533062]; urethane [PMID 28818685]; valproic acid [PMID 25979313, 29154799].
PACC1 is in a complex with G3BP1.